Relations of Homo sapiens KNOP1P1 in Comparative Toxicogenomics Database, through Pathway Commons

KNOP1P1 is affected by S-(1,2-dichlorovinyl)-L-cysteine [PMID 35811015]; lipopolysaccharide [PMID 35811015].